CLK2: innate immunity interactions
Curated in InnateDB. Organism: Homo sapiens.

- CLK2 interacts with SNRNP70 (physical association). coimmunoprecipitation, epithelial cell, embryonic kidney cell line, PMID 21988832
- Phosphorylation of PTPN1 by CLK2 (phosphorylation; CLK2 as enzyme, PTPN1 as enzyme target). in-gel kinase assay, PMID 10480872; protein kinase assay, PMID 10480872